Reaction: 300 ADP-alpha-D-glucose + 2 H2O = Starch n=300 repeat units (80 repeat units amylose, 220 repeat units amylopectin, corresponds to maize starch) + 300 ADP
Not balanced or not checked.
Compounds:
- ADP-alpha-D-glucose (MNXM1105977; chebi:57498), C16H23N5O15P2, charge -2, SMILES NC1=NC=NC2=C1N=CN2[C@@H]1O[C@H](COP(=O)([O-])OP(=O)([O-])O[C@H]2O[C@H](CO)[C@@H](O)[C@H](O)[C@H]2O)[C@@H](O)[C@H]1O
- H2O (WATER; mnx:WATER), H2O, charge 0, SMILES [H]O[H]
- Starch n=300 repeat units (80 repeat units amylose, 220 repeat units amylopectin, corresponds to maize starch) (MNXM146233; biggM:starch300)
- ADP (MNXM40333; chebi:456216), C10H12N5O10P2, charge -3, SMILES NC1=NC=NC2=C1N=CN2[C@@H]1O[C@H](COP(=O)([O-])OP(=O)([O-])[O-])[C@@H](O)[C@H]1O

The same reaction in each source database:
- ModelSEED: 2 H2O + 300 ADPglucose = 300 ADP + 300 H+ + starch n=300 repeat units (80 repeat units amylose, 220 repeat units amylopectin, corresponds to maize starch)

Names: starch synthase (300 glc units) (chloroplast); R_STARCH300S; starch synthase (300 glc units)

Source identifiers: ModelSEED rxn34270
MetaNetX MNXR180605
